Carbohydrate metabolism

Organism: Gallus gallus
Source: Reactome R-GGA-353098; GO: carbohydrate metabolic process (GO:0005975)

Parent pathway: Metabolism
Contains the pathways:
- Gluconeogenesis
- Glucose transport
- Glycolysis

The pathways of carbohydrate metabolism are responsible for the extraction of energy and carbon skeletons for biosyntheses from dietary sugars and related molecules, and for the maintenance of blood glucose levels when dietary supplies are lacking. Here, the processes of glucose uptake, glycolysis, and gluconeogenesis are annotated.

Participating genes (sub-pathways included) (28): ALDOB, ALDOC, ENO1, ENO2, ENO3, FBP1, FBP2, GAPDH, GOT1, GOT2, HK1, HK2, MDH1, MDH2, PCK1, PCK2, PGAM1, PGK, PKM, PYC, RCJMB04_32o10, SLC2A1, SLC2A2, SLC2A3, TPI1, Unknown, pfk, pgi